# Cupreine
KEGG compound C06530

Properties
  Formula: C19H22N2O2
  Exact mass: 310.1681
  Mol weight: 310.39

Pathways
  Sulfonamide derivatives - sulfa drugs (map07016)

Cross-references
  CAS: 524-63-0
  PubChem: 8760
  KNApSAcK: C00026411
  NIKKAJI: J6.640K
